Biosynthesis of actinorhodin in Streptomyces coelicolor A3(2)

Organism: Streptomyces coelicolor A3(2) (NCBI taxon 100226)
Biosynthetic class: PKS, Type II aromatic (ketide length 8; cyclases SCO5090, SCO5091)
Locus: AL645882.2, positions 5513809-5535091. Evidence linking the locus to the compound: Knock-out studies; Enzymatic assays; Heterologous expression; Gene expression correlated with compound production
Annotation: completeness complete, quality questionable.

Compounds
- actinorhodin: C32H26O14, 634.1323 Da; class Polycyclic polyketide; SMILES C[C@@H]1C2=C(C3=C(C(=O)C=C(C3=O)C4=CC(=O)C5=C(C4=O)C(=C6[C@H](O[C@@H](CC6=C5O)CC(=O)O)C)O)C(=C2C[C@H](O1)CC(=O)O)O)O; bioactivity: anti-Gram-positive at 4.0 µg/mL, anti-Gram-negative at 32.0 µg/mL; structure evidence: NMR [doi:10.1002/ange.201814172]; Chemical derivatisation [doi:10.1002/cber.19550880607]; database ids chebi:2448, chemspider:16735642, pubchem:5280985

Genes, in cluster order
- actVI-B (CAC37459.1): hydroxylacyl-CoA dehydrogenase
- SCO5072 (CAC37460.1): hydroxylacyl-CoA dehydrogenase. predicted role: biosynthetic, additional
- SCO5073 (CAC37461.1): putative oxidoreductase. predicted role: biosynthetic, additional; domain order PKS_ER
- SCO5074 (CAC37462.1): putative dehydratase
- SCO5075 (CAD55222.1): putative oxidoreductase. predicted role: biosynthetic, additional; domain order PKS_ER
- SCO5076 (CAC44189.1): integral membrane protein. predicted role: transport
- SCO5077 (CAC44190.1): hypothetical protein
- SCO5078 (CAC44191.1): hypothetical protein
- SCO5079 (CAC44192.1): conserved hypothetical protein. predicted role: other
- SCO5080 (CAC44193.1): putative hydrolase. predicted role: biosynthetic, additional
- SCO5081 (CAC44194.1): hypothetical protein
- SCO5082 (CAC44195.1): putative transcriptional regulatory protein. predicted role: regulatory
- SCO5083 (CAC44196.1): putative actinorhodin transporter. predicted role: transport
- SCO5084 (CAC44197.1): putative membrane protein. predicted role: biosynthetic, additional
- SCO5085 (CAC44198.1): actinorhodin cluster activator protein. predicted role: regulatory
- SCO5086 (CAC44199.1): ketoacyl reductase. predicted role: biosynthetic, additional; domain order PKS_KR
- SCO5087 (CAC44200.1): actinorhodin polyketide beta-ketoacyl synthase alpha subunit. predicted role: biosynthetic; domain order PKS_KS(Iterative-KS)
- SCO5088 (CAC44201.1): actinorhodin polyketide beta-ketoacyl synthase beta subunit. predicted role: biosynthetic; domain order PKS_KS(Modular-KS)
- SCO5089 (CAC44202.1): actinorhodin polyketide synthase acyl carrier protein. predicted role: biosynthetic, additional; domain order ACP
- SCO5090 (CAC44203.1): actinorhodin polyketide synthase bifunctional cyclase/dehydratase. predicted role: biosynthetic, additional; domain order Polyketide_cyc
- SCO5091 (CAC44204.1): cyclase. predicted role: biosynthetic, additional
- SCO5092 (CAC44205.1): actinorhodin polyketide putative dimerase. predicted role: biosynthetic, additional

References: PMID 25690356, PMID 24035284, PMID 23601640, PMID 23073761, PMID 22765902, PMID 22086671, PMID 21506596, PMID 19381365, PMID 19361520, PMID 19292437, PMID 19246012, PMID 18804114, PMID 18691223, PMID 18245777, PMID 18207163, PMID 18205400, PMID 18034463, PMID 17644591, PMID 17579485, PMID 17338074, PMID 17227452, PMID 16285746, PMID 16164554, PMID 15498668, PMID 15458634, PMID 15286722, PMID 12421300, PMID 11851466, PMID 10805574, PMID 10684659, PMID 10519556, PMID 10091691, PMID 9209048, PMID 8636024, PMID 7615536, PMID 7929165, PMID 7683365, PMID 1527048, PMID 1766437, PMID 1716725, PMID 1878971, PMID 2394677, PMID 2469622, doi:10.1002/ange.201814172, doi:10.1002/cber.19550880607, doi:10.1111/mmi.13837